MNXR117565: RXN-12453.c

Reaction: collinusin + NAD(+) = NADH + H(+) + Justicidin B
Mass and charge balanced.
Compounds:
- collinusin (MNXM10393; metacycM:CPD-13465), C21H18O6, charge 0, SMILES COC1=C(OC)C=C2C(=C1)CC1COC(=O)C1=C2C1=CC=C2OCOC2=C1
- NAD(+) (MNXM8; chebi:57540), C21H26N7O14P2, charge -1, SMILES NC(=O)C1=CC=C[N+]([C@@H]2O[C@H](COP(=O)([O-])OP(=O)([O-])OC[C@H]3O[C@@H](N4C=NC5=C4N=CN=C5N)[C@H](O)[C@@H]3O)[C@@H](O)[C@H]2O)=C1
- NADH (MNXM10; chebi:57945), C21H27N7O14P2, charge -2, SMILES NC(=O)C1=CN([C@@H]2O[C@H](COP(=O)([O-])OP(=O)([O-])OC[C@H]3O[C@@H](N4C=NC5=C4N=CN=C5N)[C@H](O)[C@@H]3O)[C@@H](O)[C@H]2O)C=CC1
- H(+) (MNXM1; mnx:PROTON), H, charge 1, SMILES [H+]
- Justicidin B (MNXM8782; chebi:6094), C21H16O6, charge 0, SMILES COC1=CC2=CC3=C(C(=O)OC3)C(C3=CC4=C(C=C3)OCO4)=C2C=C1OC
EC numbers: 1.3.1

The same reaction in each source database:
- MetaCyc RXN-12453: collinusin + NAD+ => justicidin B + NADH + H+
- ModelSEED rxn22916 (RXN-12453.c): NAD + 7(8)-dihydrojusticidin B = NADH + H+ + Justicidin B
